Synthesis, activation, secretion, and downstream actions of MGP (matrix Gla protein)
Vitamin K–Dependent Matrix Gla Protein as Multifaceted Protector of Vascular and Tissue Integrity. Fang-Fei Wei, et al. Hypertension. 2019 Jun;73(6):1160-1169. PMC6510326, Figure 2

Synthesis, activation, secretion, and downstream actions of MGP (matrix Gla protein). Endothelial and vascular smooth muscle cells express MGP. Step 1: After translation in the endoplasmatic reticulum (ER), vitamin K activates MGP by stimulating γ-carboxylation. Step 2: dp-cMGP (desphospho-carboxylated MGP) can sequester intracellular calcium, thereby providing protection against injury caused by calcium deposition. Step 3: A Golgi-associated casein kinase phosphorylates the serine residues of dp-cMGP to p-cMGP (phosphorylated-carboxylated MGP), thereby facilitating secretion. Step 4: p-cMGP is secreted into the extracellular matrix or the circulation to inhibit soft tissue calcification, VSMC (vascular smooth muscle cell) trans-differentiation into OPC (osteochondrogenic progenitor cells) and signaling via the BMP (bone morphogenetic protein) pathway. Step 5: Inactive dp-ucMGP (desphospho-uncarboxylated MGP), a biomarker reflecting poor vitamin K status, escapes from cells into the blood stream but does not inhibit calcification. Copyright © 2018, Wei et al. This is an open access article distributed under the terms of the Creative Commons Attribution License, which permits unrestricted use, distribution, and reproduction in any medium, provided the original author and source are credited.

Text mining of the figure suggests these Homo sapiens genes: GDF2, BMP10, BMP15, GDF3, BMP8A, GDF1, VIT, GDF6, MGP, PC, BMP3, BMP4, BMP1, BMP2, GDF7, BMP8B, GDF5, BMP5, BMP6, BMP7
